# N1a-N1b:*-C2b:C1c-C1c
KEGG reaction class RC00221 (atom-type changes at the reaction centre, the different atoms and the matched atoms)

Substrate-product pairs
L-Glutamate / N-Formimino-L-glutamate

Reactions
N-Formimino-L-glutamate + H2O <=> L-Glutamate + Formamide (R02285)
5-Formiminotetrahydrofolate + L-Glutamate <=> Tetrahydrofolate + N-Formimino-L-glutamate (R02287)

Pathways
Histidine metabolism (rn00340)
Metabolic pathways (rn01100)

Orthologs
glutamate formiminotransferase / 5-formyltetrahydrofolate cyclo-ligase [EC:2.1.2.5 6.3.3.2] (K00603)
formiminoglutamase [EC:3.5.3.8] (K01479)
glutamate formiminotransferase / formiminotetrahydrofolate cyclodeaminase [EC:2.1.2.5 4.3.1.4] (K13990)
